Subunit: POU6F1
Organism: Homo sapiens

Complexes listed under this subunit:
- POU6F1 x8 [PDB; PDB:3d1n]